Category: Cilium membrane
Organism: Homo sapiens
Source: UniProt location, location

Members (41):
1. ARL13B, ARL6, BBS1, BBS2, BBS4, BBS5, BBS7, BBS9, BRWD1, CNGA2, CNGA4, CNGB1, CYS1, DRD1, EFCAB7, EHD1, EHD3, EVC, EVC2, GPR157, GPR161, GPR37L1, GPR88, IQCE, MICALL1, MOSMO, MXRA8, PKD1L1, PKD2, PKD2L1, PROM2, SEPTIN2, SNAP29, TAS2R4, TAS2R43, TAS2R46, TMEM17, TMEM231, TTC8, TXNDC15, UMOD